A glycan

Properties
* Mass: 1313.2 (Ser/Thr)
* Composition: (Gal)2 (GalNAc)1 (GlcNAc)1 (Neu5Ac)2 (Ser/Thr)1

The glycan described above: (Gal)2 (GalNAc)1 (GlcNAc)1 (Neu5Ac)2 (Ser/Thr)1
KEGG glycan G04827

Cross-references
* CCSD
* GlyTouCan: G93470LV
* JCGGDB: JCGG-STR000141
